MetaCyc pathway: cis-vaccenate biosynthesis

6 reactions in ModelSEED biochemistry, ordered through shared intermediates.

1. rxn17469 | FabF | Malonyl-acyl-carrierprotein- + Palmitoleoyl-ACPs <=> CO2 + ACP + 3-oxo-cis-vaccenoyl-ACPs | EC 2.3.1.179
2. rxn25661 | 3-oxo-cis-vaccenoyl-[acyl-carrier protein] reductase | NADP + R-3-hydroxy-cis-vaccenoyl-ACPs <=> NADPH + H+ + 3-oxo-cis-vaccenoyl-ACPs | EC 1.1.1.100
3. rxn25662 | 3-hydroxy-cis-vaccenoyl-[acyl-carrier protein] dehydratase | R-3-hydroxy-cis-vaccenoyl-ACPs <=> H2O + a cis-vaccen-2-enoyl-[acp] | EC 4.2.1.61
4. rxn25663 | RXN-9558.c | NADPH + H+ + a cis-vaccen-2-enoyl-[acp] <=> NADP + Cis-vaccenoyl-ACPs
5. rxn25660 | RXN-9555.c | H2O + Cis-vaccenoyl-ACPs <=> H+ + ACP + (Z)-11-octadecenoic acid | EC 3.1.2.14
6. rxn37651 | 1.3.1.9-RXN.c.araexp.Cis-vaccenoyl-ACPs_cis-vaccen-2-enoyl-ACPs | NAD + Cis-vaccenoyl-ACPs <=> NADH + H+ + a cis-vaccen-2-enoyl-[acp] | EC 1.3.1.9

Classes: Unsaturated Fatty Acid Biosynthesis; Fatty Acid Biosynthesis; Fatty Acid and Lipid Biosynthesis

Contained in: superpathway of unsaturated fatty acids biosynthesis (E. coli); superpathway of fatty acids biosynthesis (E. coli)